Automatic matches of the figure's words to Homo sapiens gene names (unchecked): WNT1, WNT5A, WNT6, WNT7A, WNT8A, WNT8B, WNT10B, WNT2B, WNT16, WNT2, WNT3, WNT7B, WNT11, WNT9A, WNT9B, WNT4, WNT10A, WNT5B, WNT3A, TCF23, FZD5, FZD7, FZD9, FZD2, FZD3, FZD1, FZD4, FZD6, FZD8, FZD10, MAK

Caption: Illustration of the analyzed Wnt signaling genes in MG-63s on micro-pillars P5 compared with unstructured Ref. Note in particular the regulation of the Wnt/β-catenin pathway: P5 up-regulated genes (red-backed)—sclerostin (SOST), inhibitor of β-catenin and TCF-4 (ICAT), SRY-box transcription factor 17 (SOX17); P5 down-regulated genes (green-backed)—secreted frizzled-related protein 4 (SFRP4). In contrast, the non-canonical Wnt signaling pathways (Wnt/calcium and Wnt/planar cell polarity (PCP)) showed no difference in mRNA (messenger ribonucleic acid) expression (filtered out). Illustration of the Wnt-WikiPathways. (TAC 4.0.2.1.5. software (Transcriptome Analysis Console)).
Paper: ROS Dependent Wnt/β-Catenin Pathway and Its Regulation on Defined Micro-Pillars—A Combined In Vitro and In Silico Study. Susanne Staehlke, et al. Cells. 2020 Aug;9(8):1784. PMC7464713, F3
Pathway figure: Illustration of the analyzed Wnt signaling genes in MG-63s on micro-pillars P5 compared with unstructured Ref
